A mathematical model


Species
- GD1A: symbol species_0; initial 0; HMDB HMDB0011777
- GT3: symbol species_1; initial 0; PubChem 53481355
- B3GALT4: symbol species_2; initial 0; Ensembl ENSG00000235863. 2.4.1.62
- Fuc-GM1: symbol species_3; initial 0; CHEBI:90189
- ST3GAL1: symbol species_4; initial 0; Ensembl ENSG00000008513
- B4GALNT1: symbol species_5; initial 0; GeneID 2583. 2.4.1.92
- GQ1bA: symbol species_6; initial 0; HMDB HMDB0004928
- LacCer: symbol species_7; initial 0; HMDB HMDB0006750
- GM3 Synthase: symbol species_8; initial 0; Ensembl ENSG00000115525. 2.4.99.9
- ST3GAL2: symbol species_9; initial 0; Ensembl ENSG00000157350. 2.4.99.4
- ST8SIA5: symbol species_10; initial 0; Ensembl ENSG00000101638
- ST3GAL1: symbol species_11; initial 0; Ensembl ENSG00000008513
- ST3GAL2: symbol species_12; initial 0; Ensembl ENSG00000157350. 2.4.99.4
- GalNAc-GM1b: symbol species_13; initial 0; PubChem 73427345
- Fuc-GD1b: symbol species_14; initial 0; CHEBI:90265
- GA2: symbol species_15; initial 0; HMDB HMDB0004898
- ST6GALNAC6: symbol species_16; initial 0; Ensembl ENSG00000160408
- GA1: symbol species_17; initial 0; HMDB HMDB0004910
- Gal-GlcNAc-GM1b: symbol species_18; initial 0
- GalNAc-GD1a: symbol species_19; initial 0
- A3GALT2: symbol species_20; initial 0; GeneID 127550
- ST6GALNAC6: symbol species_21; initial 0; GeneID 30815
- GD3: symbol species_22; initial 0; HMDB HMDB0004913
- ST3GAL5: symbol species_23; initial 0; GeneID 8869
- e309e: symbol species_24; initial 0
- GM1a: symbol species_25; initial 0; HMDB HMDB0004855
- ST8SIA3: symbol species_26; initial 0; GeneID 51046
- GD1a: symbol species_27; initial 0; HMDB HMDB0004853
- ST3GAL2: symbol species_28; initial 0; Ensembl ENSG00000157350
- ST8SIA5: symbol species_29; initial 0; Ensembl ENSG00000101638
- GM1A: symbol species_30; initial 0; PubChem 9963963
- GT2: symbol species_31; initial 0; PubChem 53481325
- GD1aA: symbol species_32; initial 0
- ST3GAL1: symbol species_33; initial 0; Ensembl ENSG00000008513
- f3a83: symbol species_34; initial 0
- GQ1bA: symbol species_35; initial 0
- a20b6: symbol species_36; initial 0
- d1cb5: symbol species_37; initial 0
- ST3GAL1: symbol species_38; initial 0; Ensembl ENSG00000008513
- O-Acetylated GD3: symbol species_39; initial 0; PubChem 73427362
- ST8Sia1: symbol species_40; initial 0; Ensembl ENSG00000111728. 2.4.99.8
- FUT1: symbol species_41; initial 0; GeneID 2523
- GQ1c: symbol species_42; initial 0; PubChem 53481235
- Gal-GD1b: symbol species_43; initial 0
- GD1B: symbol species_44; initial 0; CHEBI:28175
- ST8SIA1: symbol species_45; initial 0; GeneID 6489
- B3GALT4: symbol species_46; initial 0; GeneID 8705. 2.4.1.-
- GT1a: symbol species_47; initial 0; PubChem 45259173
- GM3: symbol species_48; initial 0; HMDB HMDB0004844
- GM2: symbol species_49; initial 0; HMDB HMDB0004938
- e1f01: symbol species_50; initial 0
- ST8SIA5: symbol species_51; initial 0; GeneID 29906
- GT1c: symbol species_52; initial 0; PubChem 53481295
- O-AcetylT: symbol species_53; initial 0; Ensembl ENSG00000169359
- GD1b: symbol species_54; initial 0; HMDB HMDB0004926
- B3GAL: symbol species_55; initial 0; Ensembl ENSG00000172318
- ST8SIA5: symbol species_56; initial 0; Ensembl ENSG00000101638
- GD1c: symbol species_57; initial 0
- ST8SIA1: symbol species_58; initial 0; Ensembl ENSG00000111728. 2.4.99.8
- GD2: symbol species_59; initial 0; HMDB HMDB0004925
- GM1b: symbol species_60; initial 0; PubChem 53239726
- O-Acetylated GT3: symbol species_61; initial 0; KEGG G00170
- GT1b: symbol species_62; initial 0; HMDB HMDB0004927
- GP1c: symbol species_63; initial 0
- GalNAc-GM1: symbol species_64; initial 0
- GM2A: symbol species_65; initial 0; KEGG G00130
- GT1aA: symbol species_66; initial 0
- abba5: symbol species_67; initial 0
- ST3GAL2: symbol species_68; initial 0; Ensembl ENSG00000157350. 2.4.99.4

Reactions
1. id7064a116 (biochemical reaction): GD1b => Gal-GD1b
   catalyst: A3GALT2
2. idca754cb6 (biochemical reaction): GT1b => GQ1bA (species_35)
   catalyst: ST6GALNAC6 (species_21)
3. idfff8e567 (biochemical reaction): GT2 => GT1c
   catalyst: B3GALT4 (species_2)
4. idb85e8de8 (biochemical reaction): GT1aA => GQ1bA (species_35)
   catalyst: ST8SIA5 (species_51)
5. id727224e8 (biochemical reaction): GM3 => GM2
   catalyst: B4GALNT1
6. id2f5175de (biochemical reaction): GD3 => GT3
   catalyst: e309e
7. id19a807ef (biochemical reaction): GM1A => GD1B
   catalyst: ST8SIA1 (species_45)
8. idc557ed7c (biochemical reaction): GD2 => GD1b
   catalyst: B3GALT4 (species_2)
9. id9efeed26 (biochemical reaction): GT1b => GQ1bA (species_6)
   catalyst: ST8SIA5 (species_10)
10. id7f362a10 (biochemical reaction): GM3 => GD3
   catalyst: ST8Sia1
11. id73e86e2 (biochemical reaction): GD1b => GT1b
   catalyst: abba5
12. id1bab13b6 (biochemical reaction): GM2A => GM1A
   catalyst: B3GALT4 (species_46)
13. id52f92363 (biochemical reaction): GD3 => O-Acetylated GD3
   catalyst: O-AcetylT
14. id409ef928 (biochemical reaction): GM2 => GM1a
   catalyst: B3GALT4 (species_2)
15. idc070fadc (biochemical reaction): GM1a => Fuc-GM1
   catalyst: FUT1
   rhea 48293
16. id5c37bc72 (biochemical reaction): GM1a => GalNAc-GM1
   catalyst: B4GALNT1
17. id8ff846e3 (biochemical reaction): GalNAc-GM1b => Gal-GlcNAc-GM1b
   catalyst: B3GAL
18. idf9406133 (biochemical reaction): GM1b => GalNAc-GM1b
   catalyst: B4GALNT1
19. id2afba2e8 (biochemical reaction): GD1b => Fuc-GD1b
   catalyst: FUT1
   rhea 48325
20. id337509b2 (biochemical reaction): GD3 => GD2
   catalyst: B4GALNT1
21. id9ff99a34 (biochemical reaction): LacCer => GM3
   catalyst: GM3 Synthase
22. ided6feb52 (biochemical reaction): GQ1c => GP1c
   catalyst: ST8SIA5 (species_10)
23. id571139f8 (biochemical reaction): GD1a => GT1aA
   catalyst: ST6GALNAC6 (species_21)
24. id6d07c9a4 (biochemical reaction): LacCer => GA2
   catalyst: B4GALNT1
25. id3c79c47b (biochemical reaction): GA1 => GM1b
   catalyst: e1f01
26. id508d7d16 (biochemical reaction): GD1A => GT1aA
   catalyst: ST3GAL5
27. id3b581f68 (biochemical reaction): GM1a => GD1a
   catalyst: f3a83
28. idb3b7c457 (biochemical reaction): GT1c => GQ1c
   catalyst: d1cb5
29. ide427c49b (biochemical reaction): GA2 => GA1
   catalyst: B3GALT4 (species_2)
30. id527648ce (biochemical reaction): GM1b => GD1A
   catalyst: ST6GALNAC6 (species_16)
31. idd6d61a24 (biochemical reaction): GD1a => GT1a
   catalyst: a20b6
32. id6be172a (biochemical reaction): GD1a => GalNAc-GD1a
   catalyst: B4GALNT1
33. idb3de49f (biochemical reaction): GA2 => GM2A
34. id65d13eee (biochemical reaction): GT3 => GT2
   catalyst: B4GALNT1
35. ide5257863 (biochemical reaction): GT3 => O-Acetylated GT3
   catalyst: O-AcetylT
36. id4ea8ec33 (biochemical reaction): GM1a => GD1aA
   catalyst: ST6GALNAC6 (species_21)
37. idda030a8a (biochemical reaction): GM1b => GD1c
   catalyst: ST8SIA5 (species_10)

This is WP1423 (SBML model, repository egonw/lipidmaps-wp-curation).

Publication: PMID 12011104

Sphingolipids are metabolites used to make cell-cell and cell-substratum interactions possible. This pathway describes how they are synthesized.
Metabolic Process